Relations of Homo sapiens PHKG1 in HumanCyc, through Pathway Commons
The pairs below are inferred automatically from reactions and complexes. Any citations are for those, not for the pair itself.

PHKG1 catalyses a step that follows the step catalysed by DNM1; DNM1L; DNM2; DNM3; LHPP; LSG1; MTG1; NAXD [PMID 21994945]; NOCT [PMID 31147539]; NTPCR [PMID 17291528]; PPA1; PPA2; PRUNE1.
PHKG1 catalyses a step that precedes the step catalysed by GDPGP1 [PMID 21507950]; PGM1 [PMID 2533352]; PGM2 [PMID 2533352]; PGM2L1; UGP2 [PMID 8631325].
PHKG1 controls consumption of hydrogenphosphate.
PHKG1 controls production of alpha-D-glucose 1-phosphate(2-).